The Candidalysin (CL) Family (TC 1.C.139)
=========================================

Transporter Classification Database family. Class 1: Channels/Pores; subclass 1.C: Pore-Forming Toxins (Proteins and Peptides). 3 transport systems.

1.C.139.1.1  The Candida albicans virulence factor, candidalysin (CA) of 271 aas with 1 N-terminal TMS followed by 4 putative equidistant TMSs. It polymerizes in solution to form membrane pores and damage epithelial cells (Russell et al. 2022) (see famiy description for details).
Example: CA of Candida albicans
Substrates: molecule
Protein: ECE1 (Q07730) - Extent of cell elongation protein 1 - Candida albicans (strain SC5314 / ATCC MYA-2876) (Yeast) - 1 TMS - Host cell membrane / Single-pass membrane protein

1.C.139.1.2  Uncharacterized protein of 282 aas with up to 6 TMSs in a 1 (N-terminal) + 5 equispanced putative TMSs.
Example: UP of Candida tropicalis
Protein: XP_002545695.1 - predicted protein - Candida tropicalis MYA-3404

1.C.139.1.4  Putative cell elongation protein of 268 aas with 1 N-terminal TMS + 4 possible TMSs between residies 50 and 180.
Example: CEP of Candida dubliniensis
Substrates: molecule
Protein: XP_002419984.1 - cell elongation protein, putative - Candida dubliniensis CD36 - 1 TMS